2-Amino-4-nitrotoluene (cpd15104) in ModelSEED biochemistry

formula C7H8N2O2, charge 0, mass 152.0; SMILES Cc1ccc([N+](=O)[O-])cc1N; InChIKey DSBIJCMXAIKKKI-UHFFFAOYSA-N

Synonyms: 5-Nitro-o-toluidine

KEGG C16398

Formed in:
- 2-Amino-4,6-dinitrotoluene <=> 2-Amino-4-nitrotoluene (rxn07823)
- 3 NADH + 3 H+ + 2,4-DNT => 2 H2O + 3 NAD + 2-Amino-4-nitrotoluene (rxn16093, EC 1.7.1.-)
- 3 NADPH + 3 H+ + 2,4-DNT => 2 H2O + 3 NADP + 2-Amino-4-nitrotoluene (rxn16103, EC 1.7.1.-)
Consumed in:
- 3 NADH + 3 H+ + 2-Amino-4-nitrotoluene => 2 H2O + 3 NAD + 2,4-Diaminotoluene (rxn16092, EC 1.7.1.-)
- 3 NADPH + 3 H+ + 2-Amino-4-nitrotoluene => 2 H2O + 3 NADP + 2,4-Diaminotoluene (rxn16102, EC 1.7.1.-)